EC 4.2.3.42: aphidicolan-16beta-ol synthase (BRENDA)
Reaction: 9alpha-copalyl diphosphate + H2O = aphidicolan-16beta-ol + diphosphate
Class: Lyases > Carbon-oxygen lyases > Acting on phosphates
Synonyms: ACS, PbACS
KEGG pathways: Biosynthesis of secondary metabolites; Diterpenoid biosynthesis

Toyomasu, T.; Nakaminami, K.; Toshima, H.; Mie, T.; Watanabe, K.; Ito, H.; Matsui, H.; Mitsuhashi, W.; Sassa, T.; Oikawa, H. Cloning of a gene cluster responsible for the biosynthesis of diterpene aphidicolin, a specific inhibitor of DNA polymerase alpha (2004), Biosci. Biotechnol. Biochem., 68, 146-152.
Organisms: Neocamarosporium betae
Protein: ACS (Q96WT2) (bifunctional enzyme which also has EC 5.5.1.14, syn-copalyl diphosphate synthase activity)
Substrates and products: 9alpha-copalyl diphosphate + H2O -> aphidicolan-16beta-ol + diphosphate (bifunctional enzyme which also has EC 5.5.1.14 syn-copalyl diphosphate synthase activity)
Names used: PbACS (bifunctional enzyme which also has EC 5.5.1.14, syn-copalyl diphosphate synthase activity)

Oikawa, H.; Toyomasu, T.; Toshima, H.; Ohashi, S.; Kawaide, H.; Kamiya, Y.; Ohtsuka, M.; Shinoda, S.; Mitsuhashi, W.; Sassa, T. Cloning and functional expression of cDNA encoding aphidicolan-16 beta-ol synthase: A key enzyme responsible for formation of an unusual diterpene skeleton in biosynthesis of aphidicolin (2001), J. Am. Chem. Soc., 123, 5154-5155.
Organisms: Neocamarosporium betae
Protein: ACS (Q96WT2) (bifunctional enzyme which also has EC 5.5.1.14 syn-copalyl diphosphate synthase activity)
Natural substrates and products: 9alpha-copalyl diphosphate + H2O -> aphidicolan-16beta-ol + diphosphate (bifunctional enzyme which also has EC 5.5.1.14, syn-copalyl diphosphate synthase activity)
Cloning: bifunctional enzyme which also has EC 5.5.1.14, syn-copalyl diphosphate synthase activity
Names used: PbACS (bifunctional enzyme which also has EC 5.5.1.14 syn-copalyl diphosphate synthase activity)

Fujii, R.; Minami, A.; Tsukagoshi, T.; Sato, N.; Sahara, T.; Ohgiya, S.; Gomi, K.; Oikawa, H. Total biosynthesis of diterpene aphidicolin, a specific inhibitor of DNA polymerase alpha: heterologous expression of four biosynthetic genes in Aspergillus oryzae (2011), Biosci. Biotechnol. Biochem., 75, 1813-1817.
Organisms: Neocamarosporium betae
Protein: ACS (Q96WT2)
Application: synthesis (synthesis of aphidicolin, inhibitor of DNA polymerase alpha, by heterologous expression of the genes encoding geranlygeranyl diphosphate synthase, aphidicolan-16beta-ol synthase, and monooxygenases P450-1 and P450-1 from Phoma betae in Aspergillus oryzae. Host Saccharomyces cerevisiae, carrying the genes encoding geranlygeranyl diphosphate synthase and aphidicolan-16beta-ol, produces aphidicolan-16beta-ol)
Names used: ACS